An enzyme

Reaction:
D-galactosamine 6-phosphate = alpha-D-galactosamine-1-phosphate

Reactions in KEGG:
D-Galactosamine 6-phosphate <=> alpha-D-Galactosamine 1-phosphate (R12221)

Substrates:
D-galactosamine 6-phosphate

Products:
alpha-D-galactosamine-1-phosphate

Pathways:
Amino sugar and nucleotide sugar metabolism (map00520)
Metabolic pathways (map01100)

Name of this enzyme: phosphogalactosamine mutase
EC 5.4.2.13
Class: Isomerases > Intramolecular transferases > Phosphotransferases (phosphomutases)
Systematic name: alpha-D-galactosamine 1,6-phosphomutase
Also called: ST0242 (locus name)

Comment:
The enzyme, characterized from the archaeon Sulfolobus tokodaii, is also active toward D-glucosamine 6-phosphate (cf. EC 5.4.2.10, phosphoglucosamine mutase).

Orthologs:
phosphogalactosamine/phosphoglucosamine mutase (K28126)

History:
EC 5.4.2.13 created 2018

References:
Dadashipour M et al. Identification of a Direct Biosynthetic Pathway for UDP-N-Acetylgalactosamine from Glucosamine-6-Phosphate in Thermophilic Crenarchaeon Sulfolobus tokodaii. J Bacteriol 200:e00048-18 (2018) PMID:29507091
